Compartmentation of the folate synthesis pathway in plants
Comparative genomics of bacterial and plant folate synthesis and salvage: predictions and validations. Valérie de Crécy-Lagard, et al. BMC Genomics. 2007;8:245-245. PMC1971073, F4

Compartmentation of the folate synthesis pathway in plants. The steps in the pterin branch of the pathway are in blue, those in the pABA branch are in green, and the others (condensation, glutamylation, and reduction) are in red. Note that the compartmentation of the pathway and of its folate end products implies the existence of pterin or folate carriers in the mitochondria, chloroplast, and vacuolar membranes. Pathway intermediates are designated by the symbols used in Figure 3. THF-Glun, THF polyglutamates.
